EC 5.1.1.24: histidine racemase (BRENDA)
MetaCyc pathways: staphylopine biosynthesis

Adachi, M.; Shimizu, R.; Kato, S.; Oikawa, T. The first identification and characterization of a histidine-specific amino acid racemase, histidine racemase from a lactic acid bacterium, Leuconostoc mesenteroides subsp. sake NBRC 102480 (2019), Amino Acids, 51, 331-343 .
Organisms: Leuconostoc mesenteroides subsp. mesenteroides, Leuconostoc mesenteroides subsp. mesenteroides ATCC 8293
Protein: LEUM_0422 (Q03Z32) [Leuconostoc mesenteroides subsp. mesenteroides, Leuconostoc mesenteroides subsp. mesenteroides ATCC 8293]
Natural substrates and products: D-histidine <=> L-histidine [Leuconostoc mesenteroides subsp. mesenteroides, Leuconostoc mesenteroides subsp. mesenteroides ATCC 8293]; L-histidine <=> D-histidine [Leuconostoc mesenteroides subsp. mesenteroides, Leuconostoc mesenteroides subsp. mesenteroides ATCC 8293]
Substrates and products: L-histidine -> D-histidine [Leuconostoc mesenteroides subsp. mesenteroides, Leuconostoc mesenteroides subsp. mesenteroides ATCC 8293]; the enzyme is highly specific for histidine. No substrates: L-alanine, L-arginine, L-asparagine, L-glutamate, L-glutamine, L-isoleucine, L-leucine, L-lysine, L-methionine, L-ornithine, l-phenylalanine, L-proline, L-serine, L-threonine, L-tyrosine, or L-valine [Leuconostoc mesenteroides subsp. mesenteroides, Leuconostoc mesenteroides subsp. mesenteroides ATCC 8293]
Cofactors: pyridoxal 5'-phosphate [Leuconostoc mesenteroides subsp. mesenteroides]
KM: 8.14 mM for L-histidine (pH 7.0, 30°C) [Leuconostoc mesenteroides subsp. mesenteroides]; 17.26 mM for D-histidine (pH 7.0, 30°C) [Leuconostoc mesenteroides subsp. mesenteroides]
kcat: 96.9 s-1 for L-histidine (pH 7.0, 30°C) [Leuconostoc mesenteroides subsp. mesenteroides]; 185.4 s-1 for D-histidine (pH 7.0, 30°C) [Leuconostoc mesenteroides subsp. mesenteroides]
Localisation: soluble [Leuconostoc mesenteroides subsp. mesenteroides]
Subunits: dimer (2 * 42000, calculated from sequence) [Leuconostoc mesenteroides subsp. mesenteroides]
pH optimum: 9.5 [Leuconostoc mesenteroides subsp. mesenteroides]
Temperature optimum: 50 °C [Leuconostoc mesenteroides subsp. mesenteroides]
Thermal stability: 40 °C (half-life 9 min) [Leuconostoc mesenteroides subsp. mesenteroides]; 45 °C (half-life 1.9 min) [Leuconostoc mesenteroides subsp. mesenteroides]
Crystal structure: crystal structure in complex with pyridoxal 5'-phosphate at a 2.1 A resolution. Residues Phe44, His286, and Val357 may control the substrate specificity [Leuconostoc mesenteroides subsp. mesenteroides]
Cloning: expression in Escherichia coli [Leuconostoc mesenteroides subsp. mesenteroides]
Names used: LEUM_0422 [Leuconostoc mesenteroides subsp. mesenteroides]